Lipopolysaccharide biosynthesis in Caulobacter vibrioides (strain NA1000 / CB15N) (Caulobacter crescentus)

Class: Bacterial outer membrane biogenesis

Member: 2-dehydro-3-deoxyphosphooctonate aldolase, gene kdsA (CCNA_01496), UniProt B8H5A9, EC 2.5.1.55
  D-arabinose 5-phosphate + phosphoenolpyruvate + H2O = 3-deoxy-alpha-D-manno-2-octulosonate-8-phosphate + phosphate [RHEA:14053]
  Location: Cytoplasm
  Evidence for the pathway: by sequence model
